Reaction: leukotriene B4 (MNXM1368516) = leukotriene A4 (MNXM1371766) + H2O (WATER)
Mass and charge balanced.
Compounds:
- leukotriene B4 (MNXM1368516; chebi:57461), C20H31O4, charge -1, SMILES CCCCC/C=C\C[C@@H](O)/C=C/C=C/C=C\[C@@H](O)CCCC(=O)[O-]
- leukotriene A4 (MNXM1371766; chebi:57463), C20H29O3, charge -1, SMILES CCCCC/C=C\C/C=C\C=C\C=C\[C@@H]1O[C@H]1CCCC(=O)[O-]
- H2O (WATER; mnx:WATER), H2O, charge 0, SMILES [H]O[H]

The same reaction in each source database:
- BiGG: Leukotriene B4(1-) = H2O H2O + Leukotriene A4 cytosol
- KEGG: Leukotriene A4 + H2O <=> Leukotriene B4
- Rhea: leukotriene A4 + H2O = leukotriene B4
- SABIO-RK: H2O + Leukotriene A4 = Leukotriene B4
- ModelSEED: H2O + LTA4 = Leukotriene B4
- VMH: Water + leukotriene A4(1-) => leukotriene B4(1-)

Names: Leukotriene A-4 hydrolase; (7E,9E,11Z,14Z)-(5S,6S)-5,6-epoxyicosa-7,9,11,14-tetraenoate hydrolase; (7E,9E,11Z,14Z)-(5S,6S)-5,6-Epoxyicosa-7,9,11,14-tetraenoate hydrolase; (7E,9E,11Z,14Z)-(5S,6S)-5,6-Epoxyicosa-7,9,11,14-tetraenoate; LTA4 hydrolase; LTA4H; R03057; hydrolase; leukotriene A4 hydrolase; leukotriene-A4 hydrolase
EC numbers: 3.3.2.6 (leukotriene-A4 hydrolase)
Source identifiers: BiGG LTA4H, KEGG R03057, Rhea 22324, SABIO-RK 2902, ModelSEED rxn02192, VMH LTA4H
MetaNetX MNXR195495
